Pathway: L-proline biosynthesis
Organism: Escherichia coli O139:H28 (strain E24377A / ETEC)

Class: Amino-acid biosynthesis

Sub-pathway: L-glutamate 5-semialdehyde from L-glutamate
Step 1 of 2: Glutamate 5-kinase, gene proB (EcE24377A_0274), UniProt A7ZI01, EC 2.7.2.11
  L-glutamate + ATP = L-glutamyl 5-phosphate + ADP [RHEA:14877]
  Location: Cytoplasm
  Function: Catalyzes the transfer of a phosphate group to glutamate to form L-glutamate 5-phosphate.
  Evidence for the pathway: by sequence model
Step 2 of 2: Gamma-glutamyl phosphate reductase, gene proA (EcE24377A_0275), UniProt A7ZI02, EC 1.2.1.41
  L-glutamate 5-semialdehyde + phosphate + NADP(+) = L-glutamyl 5-phosphate + NADPH + H(+) [RHEA:19541]
  Location: Cytoplasm
  Evidence for the pathway: by sequence model
